Pathway figure: Mapping of Rap1 signaling pathway in NI vs
Paper: Identification of Functional Modules and Key Pathways Associated with Innervation in Graft Bone—CGRP Regulates the Differentiation of Bone Marrow Mesenchymal Stem Cells via p38 MAPK and Wnt6/β-Catenin. Ziqian Wu, et al. Stem Cells Int. 2023;2023(NA). PMC10447124, F8
Automatic matches of the figure's words to Homo sapiens gene names (unchecked): MRAS, GNAS, GNAQ, CRK, ACTB, IVL, SRC, LAT, CAT, NOTUM, PORCN, AFDN, RHOA, INVS, HRAS, PPARD

Caption: (a) Mapping of Rap1 signaling pathway in NI vs. CO shows that the p38 MAPK pathway is significantly involved. (b) Mapping of the Wnt signaling pathway in NI vs. CO shows that the canonical Wnt pathway is significantly involved in this process. Each gene is colored according to its expression level in the pathway and significantly upregulated genes are marked in red and significantly downregulated genes are marked in green
